yibF
Escherichia coli K-12 MG1655, RegulonDB 14.5

Location: 3761347-3761955, reverse strand
Promoter sequences: the transcription start is the capital letter

Genes in order:
1. yibF (b3592): glutathione transferase-like protein YibF

Transcription units:
- yibF, from promoter yibFp, start -20 from yibF, sequence gtaacaaaccatcaacattttctgccctttttcccatcaccaggccatactgatatttttCctcgcacaaaggactcggca. Weak evidence, PMID 31964733.
